alpha-Linolenic acid metabolism in Xylella fastidiosa
Subsystem of Oliveira2022 - GSM Model of the Xylella fastidiosa’s_iMS508 (BioModels MODEL2205020002), a genome-scale metabolic model of Xylella fastidiosa. It holds 4 reactions and 1 gene.

1. 3-Hydroxy-OPC8-CoA<=>trans-2-Enoyl-OPC8-CoA+H2O, EC 4.2.1.17, 4.2.1.74
   3-Hydroxy-OPC8-CoA <-> trans-2-Enoyl-OPC8-CoA + H2O  (cytoplasmic)
   Genes: B9J09_RS09120

2. 3-Hydroxy-OPC6-CoA<=>trans-2-Enoyl-OPC6-CoA+H2O, EC 4.2.1.17, 4.2.1.74
   3-Hydroxy-OPC6-CoA <-> H2O + trans-2-Enoyl-OPC6-CoA  (cytoplasmic)
   Genes: B9J09_RS09120

3. 3-Hydroxy-OPC4-CoA<=>trans-2-Enoyl-OPC4-CoA+H2O, EC 4.2.1.17, 4.2.1.74
   3-Hydroxy-OPC4-CoA <-> H2O + trans-2-Enoyl-OPC4-CoA  (cytoplasmic)
   Genes: B9J09_RS09120

4. (9Z,15Z)-(13S)-12,13-Epoxyoctadeca-9,11,15-trienoicacid+H2O<=>9-Hydroxy-12-oxo-10(E),15(Z)-octadecadienoicacid
   H2O + (9Z,15Z)-(13S)-12,13-Epoxyoctadeca-9,11,15-trienoic acid <-> 9-Hydroxy-12-oxo-10(E),15(Z)-octadecadienoic acid  (cytoplasmic)